Viridiplantae: enzymatic reactions outside pathways, EC 1.3

Source: PlantCyc

Reactions:
- 15-cis-phytoene + 2 plastoquinone => 9,15,9'-tri-cis-ζ-carotene + 2 plastoquinol (EC 1.3.5.5; RXN-11355)
   enzyme: phytoene desaturase [Arabidopsis thaliana], gene not recorded; evidence: PMID 9914519. Note: The enzyme phytoene desaturase (PYD) from Arabidopsis thaliana was expressed in E. coli and its function demonstrated.
- (2E)-2-ethylidene-4-hydroxy-5-methyl-3(2H)-furanone + NADPH + H+ => homofuraneol + NADP+ (EC 1.3.1.105; RXN-9564)
   enzyme: enone oxidoreductase [Fragaria x ananassa], encoded by FaQR; evidence: PMID 16517758, 17636940. Note: An enzyme was purified from strawberry fruits and a single polypeptide was purified. By sequence analysis it was shown that this protein had homology to ripening induced auxin-dependent quinone oxidoreductase, (FaQR). Laser microsdissection followed by RNA extraction and amplification showed the FaQR presence in the parenchyma of strawberry fruit. The FaQR was functionally expressed in E.coli and the protein was shown to catalyze the the formation of HDMF or furaneol and its derivatives, homofuraneol, HMPF, BHMF.
- L-gulono-1,4-lactone + 4 oxidized c-type cytochrome <=> dehydroascorbate + 4 reduced c-type cytochrome + 4 H+ (EC 1.3.2; RXN4FS-11)
   enzyme: L-gulono-1,4-lactone dehydrogenase [Solanum tuberosum], gene not recorded; located in cytosol, mitochondrion; evidence: PMID 12954627. Note: L-gulose-1,4-lactone dehydrogenase activity was detected in potato tubers, in both the mitochondrial and cytosolic cell fractions. In the mitochondrial fraction, the L-gulose-1,4-lactone dehydrogenase activity was about 30% of that L-galactose-1,4-lactone dehydrogenase activity. In the cytosolic fraction, L-galactose-1,4-lactone dehydrogenase activity was about 90% of that L-gulose-1,4-lactone dehydrogenase activity. L-galactose-1,4-lactone dehydrogenase is involved in L-ascorbate biosynthesis I (plants, L-galactose pathway).
   enzyme: L-gulono-1,4-lactone dehydrogenase [Arabidopsis thaliana], encoded by AT3G47930
- a ubiquinone + (S)-dihydroorotate [in] => a ubiquinol + orotate [in] (EC 1.3.5.2; RXN0-6491)
   enzyme: dihydroorotate dehydrogenase [Arabidopsis thaliana], encoded by AT5G23300; evidence: PMID 12372626, 1303803. Note: The cDNA encoding dihydroorotic dehydrogenase has been identified in and partly characterized from Arabidopsis thaliana. The molecular function of oxidizing dihydroorotate to form orotate has been demonstrated by functional complementation of an auxotrophic yeast mutant deficient in this activity. In addition, the purified recombinant protein expressed in E. coli was shown to carry out the oxidation however the endogenous electron acceptor has not yet been established. The characterization of dihydroorotic dehydrogenase in Arabidopsis revealed significant differences to their animal counterpart protein as specific inhibitors working in animals have no effects in the plant enzyme.
- (Z,Z)-biliverdin-IX α + 4 reduced ferredoxin [iron-sulfur] cluster + 4 H+ => (2R,3Z)-phycocyanobilin + 4 oxidized ferredoxin [iron-sulfur] cluster (EC 1.3.7.5; 1.3.7.5-RXN)
   enzyme: related to phycocyanobilin ferredoxin oxidoreductase plastid targeted [Chlamydomonas reinhardtii], encoded by PCYA (CHLREDRAFT_156256); evidence: PMID 11283349, 17932292, 16380422. Note: Phycocyanobilin ferredoxin oxidoreductase-like protein related to phycocyanobilin:ferredoxin oxidoreductase (EC 1.3.7.2), plastid targeted MapMan: 26.30 misc. other Ferredoxins and Rieske domain
- 5α-androstanedione + an oxidized electron carrier => androstenedione + a reduced two electron carrier (EC 1.3.99.5; RXN-12124)
   enzyme: androstane-3,17-dione 3-oxo-Δ4,5-steroid 5β-reductase [Arabidopsis thaliana], encoded by VEP1 (AT4G24220); evidence: PMID 19166903, 20598327, 11917087. Note: VEP1 is a member of the short-chain dehydrogenase / reductase family of enzymes. A purified recombinant version of the protein can catalyze the stereo-specific reduction of progesterone, though this is not expected to be a substrate for the enzyme in vivo in Arabidopsis thaliana col plants. It can also act on several additional Δ-4,5-steroids that have a 3-oxo group, including androst-4-ene-3,17-dione, 21-acetyl cortexone, cortisone and canarigenone. Furthermore, it is active against a number of smaller molecules including cyclohex-2-enone, but-1-en-3-one, and ethyl propenoate. This suggests that an activated carbon-carbon double bond is an important determinant of VEP1 substrate preference and that VPE1 may play a broader role as an enone reductase. To date, the biological substrates of VEP1 are not known, though there is some speculation that VEP1 may participate in the formation of 5β-configured phytoecdysteroids because these compounds have been found in Arabidopsis. Interestingly, mutants with defects in VEP1 expression have abnormal leaf venation patterns. Based on gel filtration assays and native PAGE, VEP1 had an apparent molecular weight of 110 kD, suggesting that it forms a homodimer. However, this has not been confirmed experimentally.
- (Z,Z)-biliverdin-IX α + 2 reduced ferredoxin [iron-sulfur] cluster + 2 H+ => 15,16-dihydrobiliverdin + 2 oxidized ferredoxin [iron-sulfur] cluster (EC 1.3.7.2; 1.3.7.2-RXN)
   enzyme: phycocyanobilin ferredoxin oxidoreductase [Chlamydomonas reinhardtii], encoded by PCYA (CHLREDRAFT_156256); evidence: PMID 11283349, 17932292, 16380422. Note: Phycocyanobilin ferredoxin oxidoreductase-like protein related to phycocyanobilin:ferredoxin oxidoreductase (EC 1.3.7.2), plastid targeted MapMan: 26.30 misc. other Ferredoxins and Rieske domain
- (S)-cheilanthifoline + dioxygen + H+ => dehydrocheilanthifoline + hydrogen peroxide (EC 1.3.3.8; RXN-20169)
   enzyme: (S)-cheilanthifoline oxidase [Coptis japonica], encoded by THBO. Note: The enzyme exists in two forms, a 150 kDa form and a 58 kDa form. The 58 kDa form is the predominant one present in Coptis cell cultures. Enzyme activity was detected for both forms. In addition to (S)-canadine oxidase (COX) characterized in Coptis, Berberis (S)-tetrahydroprotoberberine oxidase (STOX) can also convert (S)-canadine to berberine. The major differences between the two enzymes are that COX requires iron as a cofactor whereas STOX is a flavoenzyme, and that COX is substrate-specific. Only (S)-canadine was reported an effective substrate, whereas (S)-scoulerine and (S)-norreticuline are not.
- H+ + 3-methylbutanoyl-CoA + FAD <=> 3-methylcrotonyl-CoA + FADH2 (EC 1.3.99.10; ISOVALERYL-COA-FAD-RXN)
   enzyme: isovaleryl-CoA dehydrogenase [Arabidopsis thaliana], encoded by AT3G45300; located in mitochondrion. Note: In vitro assay with crude recombinant protein extracts indicated that the enzyme also uses isobutyryl-CoA as a substrate, in addition to isovaleryl-CoA. Its relative activity towards isobutyryl-CoA is 20% of that isovaleryl-CoA. The Arabidopsis IVD gene is strongly expressed in seedlings and young plants grown in the absence of sucrose. Sucrose strongly inhibits the gene expression.
- an enone + NADPH + H+ => a ketone + NADP+ (EC 1.3.1; RXN-12267)
   enzyme: enone reductase [Arabidopsis thaliana], encoded by VEP1 (AT4G24220); evidence: PMID 19166903, 20598327, 11917087. Note: VEP1 is a member of the short-chain dehydrogenase / reductase family of enzymes. A purified recombinant version of the protein can catalyze the stereo-specific reduction of progesterone, though this is not expected to be a substrate for the enzyme in vivo in Arabidopsis thaliana col plants. It can also act on several additional Δ-4,5-steroids that have a 3-oxo group, including androst-4-ene-3,17-dione, 21-acetyl cortexone, cortisone and canarigenone. Furthermore, it is active against a number of smaller molecules including cyclohex-2-enone, but-1-en-3-one, and ethyl propenoate. This suggests that an activated carbon-carbon double bond is an important determinant of VEP1 substrate preference and that VPE1 may play a broader role as an enone reductase. To date, the biological substrates of VEP1 are not known, though there is some speculation that VEP1 may participate in the formation of 5β-configured phytoecdysteroids because these compounds have been found in Arabidopsis. Interestingly, mutants with defects in VEP1 expression have abnormal leaf venation patterns. Based on gel filtration assays and native PAGE, VEP1 had an apparent molecular weight of 110 kD, suggesting that it forms a homodimer. However, this has not been confirmed experimentally.
- H+ + NADPH + (2E)-hexadecenal => NADP+ + hexadecanal (EC 1.3.1.27; 2-HEXADECENAL-REDUCTASE-RXN)
   enzyme: 2-alkenal reductase [Arabidopsis thaliana], encoded by AT5G16970
- (2E)-2-butylidene-4-hydroxy-5-methyl-3(2H)-furanone + NADPH + H+ => 2-butyl-4-hydroxy-5-methyl-3(2H)-furanone + NADP+ (EC 1.3.1.105; RXN-9565)
   enzyme: enone oxidoreductase [Fragaria x ananassa], encoded by FaQR; evidence: PMID 16517758, 17636940. Note: An enzyme was purified from strawberry fruits and a single polypeptide was purified. By sequence analysis it was shown that this protein had homology to ripening induced auxin-dependent quinone oxidoreductase, (FaQR). Laser microsdissection followed by RNA extraction and amplification showed the FaQR presence in the parenchyma of strawberry fruit. The FaQR was functionally expressed in E.coli and the protein was shown to catalyze the the formation of HDMF or furaneol and its derivatives, homofuraneol, HMPF, BHMF.
- 3,8-divinyl protochlorophyllide a + NADPH + H+ => protochlorophyllide a + NADP+ (EC 1.3.1.75; RXN1F-72)
   enzyme: 3,8-divinyl protochlorophyllide 8-vinyl reductase [Arabidopsis thaliana], encoded by DVR (AT5G18660); evidence: PMID 15632054, 15695432. Note: The Arabidopsis thaliana gene DVR was expressed in recombinant E. coli and shown to encode for an enzyme with 3,8-divinyl protochlorophyllide 8-vinyl reductase activity. In the presence of NADPH, almost all the divinyl protochlorophyllide a was converted to monovinyl chlorophyllide a after a 10 min incubation.
- 4-hydroxybutanoyl-CoA + dioxygen => 4-hydroxycrotonyl-CoA + hydrogen peroxide (EC 1.3.3.6; RXN-18383)
   enzyme: 4-hydroxybutanoyl-CoA oxidase [Arabidopsis thaliana], encoded by AT3G51840; evidence: PMID 15743450, 27856910. Note: Arabidopsis thaliana has six acyl-CoA oxidase (ACX) genes. In vitro enzyme assays have determined substrate specificities for ACX1 (long chain), ACX2 (very-long chain), ACX3 (medium chain) and ACX4 (short chain). In vivo studies of enzyme activities using each ACX mutants confirmed in vitro results. The product of the ACX4 gene was shown to oxidize propanoyl-CoA and 4-hydroxybutanoyl-CoA with similar efficiency.
- protoporphyrinogen IX + 3 dioxygen <=> protoporphyrin IX + 6 H2O (EC 1.3.3.4; RXN-9259)
   enzyme: protoporphyrinogen oxidase [Arabidopsis thaliana], encoded by PPOX (AT4G01690); evidence: PMID 8982084. Note: The Arabidopsis thaliana gene PPOX was heterologously expressed into the hemG E. coli mutant strain lacking the endogenous protoporphyrinogen oxidase enzyme, and was shown to fully complement the mutation.
- 9,9'-di-cis-ζ-carotene + 2 electron-transfer quinone => prolycopene + 2 electron-transfer quinol (EC 1.3.5.6; RXN-12242)
   enzyme: 9,9'-di-cis-zeta-carotene desaturase [Capsicum annuum], encoded by CA08g10750; evidence: PMID 15503129
- protochlorophyllide a + NADPH + H+ + hν => chlorophyllide a + NADP+ (EC 1.3.1.33; RXN1F-10)
   enzyme: protochlorophyllide oxidoreductase [Arabidopsis thaliana], encoded by AT1G03630; evidence: PMID 12848821, 10838072. Note: A cDNA encoding for a novel NADPH-protochlorophyllide oxidoreductase (POR C) has been identified in Arabidopsis thaliana. The POR C protein was expressed in E. coli and its molecular function confirmed. In contrast to POR B which is under the control of the circadian clock POR C expression remained unaffected by the light/dark shift. The three known POR's act differentially under a given light regime and are therefore discussed as adaptive enzymes to the plants light conditions.
   enzyme: protochlorophyllide oxidoreductase [Chlamydomonas reinhardtii], encoded by Cre01.g015350
   enzyme: protochlorophyllide oxidoreductase [Arabidopsis thaliana], encoded by AT5G54190; evidence: PMID 12848821, 11115885, 8624514, 7659751. Note: The NADPH:protochlorophyllide oxidoreductase (POR) catalyzes the photoreduction of protochlorophyllide to chlorophyllide in higher plants. It has been shown that there are two POR's active, POR A which is exclusively expressed in young plants and is required for greening and POR B which is expressed both in seedlings and adult plants and sustains light-dependent chlorophyll biosynthesis in mature plants. Although a wealth of information has been accumulated on the functions and properties of the light-dependent PORA and PORB enzymes, the only functional information available at the time of this review concern PORC.
   enzyme: protochlorophyllide oxidoreductase [Arabidopsis thaliana], encoded by AT4G27440; evidence: PMID 12848821, 11115885, 8624514, 7659751. Note: The NADPH:protochlorophyllide oxidoreductase (POR) catalyzes the photoreduction of protochlorophyllide to chlorophyllide in higher plants. It has been shown that there are two POR's active, POR A which is exclusively expressed in young Arabidopsis plants and is required for greening and POR B which is expressed both in seedlings and adult plants and sustains light-dependent chlorophyll biosynthesis in mature plants. Although a wealth of information has been accumulated on the functions and properties of the light-dependent PORA and PORB enzymes, the only functional information available at the time of this review concern PORC.
- (2E)-4-hydroxy-5-methyl-2-propylidene-3(2H)-furanone + NADPH + H+ => 4-hydroxy-5-methyl-2-propyl-3(2H)-furanone + NADP+ (EC 1.3.1.105; RXN-9567)
   enzyme: enone oxidoreductase [Fragaria x ananassa], encoded by FaQR; evidence: PMID 16517758, 17636940. Note: An enzyme was purified from strawberry fruits and a single polypeptide was purified. By sequence analysis it was shown that this protein had homology to ripening induced auxin-dependent quinone oxidoreductase, (FaQR). Laser microsdissection followed by RNA extraction and amplification showed the FaQR presence in the parenchyma of strawberry fruit. The FaQR was functionally expressed in E.coli and the protein was shown to catalyze the the formation of HDMF or furaneol and its derivatives, homofuraneol, HMPF, BHMF.
- (S)-2,3,4,5-tetrahydrodipicolinate + NAD(P)+ <=> (S)-2,3-dihydrodipicolinate + NAD(P)H + H+ (EC 1.3.1.26; DIHYDROPICRED-RXN)
   enzyme: dihydrodipicolinate reductase [Arabidopsis thaliana], encoded by AT3G59890, AT2G44040
   enzyme: dihydrodipicolinate reductase [Zea mays], gene not recorded
